NAGK: innate immunity interactions
Curated in InnateDB. Organism: Homo sapiens.

- LNX1 interacts with NAGK (physical association). pull down, T cell, embryonic kidney cell line, PMID 16189514; affinity chromatography technology, PMID 16189514